MNXR134420: (R)-4'-Phosphopantothenate:L-cysteine ligase

Reaction: (R)-4'-phosphopantetheine + ATP + L-cysteine = ADP + N-[(R)-4-phosphopantothenoyl]-L-cysteine + phosphate
Not balanced or not checked.
Compounds:
- (R)-4'-phosphopantetheine (MNXM373; chebi:61723), C11H21N2O7PS, charge -2, SMILES CC(C)(COP(=O)([O-])[O-])[C@@H](O)C(=O)NCCC(=O)NCCS
- ATP (MNXM3; chebi:30616), C10H12N5O13P3, charge -4, SMILES NC1=NC=NC2=C1N=CN2[C@@H]1O[C@H](COP(=O)([O-])OP(=O)([O-])OP(=O)([O-])[O-])[C@@H](O)[C@H]1O
- L-cysteine (MNXM738068; chebi:35235), C3H7NO2S, charge 0, SMILES [NH3+][C@@H](CS)C(=O)[O-]
- ADP (MNXM40333; chebi:456216), C10H12N5O10P2, charge -3, SMILES NC1=NC=NC2=C1N=CN2[C@@H]1O[C@H](COP(=O)([O-])OP(=O)([O-])[O-])[C@@H](O)[C@H]1O
- N-[(R)-4-phosphopantothenoyl]-L-cysteine (MNXM730898; chebi:59458), C12H20N2O9PS, charge -3, SMILES CC(C)(COP(=O)([O-])[O-])[C@@H](O)C(=O)NCCC(=O)N[C@@H](CS)C(=O)[O-]
- phosphate (MNXM9; chebi:43474), HO4P, charge -2, SMILES [H]OP(=O)([O-])[O-]
EC numbers: 6.3.2.5 (phosphopantothenate--cysteine ligase (CTP))

The same reaction in each source database:
- ModelSEED rxn02953 ((R)-4'-Phosphopantothenate:L-cysteine ligase): ATP + L-Cysteine + Phosphopantetheine = ADP + Phosphate + H+ + (R)-4'-Phosphopantothenoyl-L-cysteine
